Pathway: lipoprotein biosynthesis (signal peptide cleavage)
Organism: Streptococcus pyogenes serotype M12 (strain MGAS2096)

Class: Protein modification

Member: Lipoprotein signal peptidase, gene lspA (MGAS2096_Spy0703), UniProt Q1JCF3, EC 3.4.23.36
  Release of signal peptides from bacterial membrane prolipoproteins. Hydrolyzes -Xaa-Yaa-Zaa-|-(S,diacylglyceryl)Cys-, in which Xaa is hydrophobic (preferably Leu), and Yaa (Ala or Ser) and Zaa (Gly or Ala) have small, neutral side chains.
  Location: Cell membrane; Multi-pass membrane protein
  Evidence for the pathway: by sequence model
